Kinetic measurements of one enzymatic reaction
Saccharomyces cerevisiae: alpha,alpha-trehalose-phosphate synthase (UDP-forming) (EC 2.4.1.15).
  forward direction; concentration(D-Glucose 6-phosphate) 0.0007725 M, Vmax 0.0004936 M s^-1, Km(UDPglucose) 0.000886 M, Km(D-Glucose 6-phosphate) 0.0038 M, concentration(UDPglucose) 0.0004672 M
Saccharomyces cerevisiae: alpha,alpha-trehalose-phosphate synthase (UDP-forming) (EC 2.4.1.15), TPS1 (Q00764), TPS2 (P31688). Source: Characterization of trehalose-6-phosphate synthase and trehalose-6-phosphate phosphatase of Saccharomyces cerevisiae (PMID 2546763).
  forward direction; cofactor Mg2+; 30 °C; concentration(D-Glucose 6-phosphate) 0 to 0.05 M, concentration(UDPglucose) 0.002 M, concentration(Mg2+) 0.01 M, Km(D-Glucose 6-phosphate) 0.0035 M
  forward direction; cofactor Mg2+; 30 °C; Km(UDPglucose) 0.0005 M, concentration(D-Glucose 6-phosphate) 0.01 M, concentration(Mg2+) 0.01 M, concentration(UDPglucose) 0 to 0.005 M
  forward direction; inhibited by Phosphate; cofactor Mg2+; rate law Noncompetitive inhibition; 30 °C; Ki(Phosphate) 0.002 M, concentration(Mg2+) 0.01 M, concentration(Phosphate) 0 to 0.01 M, concentration(D-Glucose 6-phosphate) 0 to 0.05 M, concentration(UDPglucose) 0.002 M
  forward direction; inhibited by Phosphate; cofactor Mg2+; rate law Noncompetitive inhibition; 30 °C; concentration(Phosphate) 0 to 0.01 M, concentration(D-Glucose 6-phosphate) 0.01 M, concentration(Mg2+) 0.01 M, concentration(UDPglucose) 0 to 0.005 M, Ki(Phosphate) 0.002 M

Reaction: D-Glucose 6-phosphate + UDPglucose <-> UDP + Trehalose 6-phosphate (SABIO-RK)
KEGG Reaction: R00836
MetaNetX Reaction: MNXR172016